Curated chemical-gene interactions, Comparative Toxicogenomics Database
Organism: Gallus gallus

Effects on cell and tissue processes:
- [[Aminolevulinic Acid co-treated with Glutethimide] results in increased porphyrin-containing compound biosynthetic process] which results in increased abundance of the compound, in Hepatocytes, Cells, Cultured (PMID 2759551)
- [[ferric nitrilotriacetate co-treated with Glutethimide] results in increased porphyrin-containing compound biosynthetic process] which results in increased abundance of the compound, in Hepatocytes, Cells, Cultured (PMID 2759551)

Compound: pentacarboxylic porphyrin (MeSH C034350)
